Glycolysis in Pyrobaculum neutrophilum (strain DSM 2338 / JCM 9278 / NBRC 100436 / V24Sta) (Thermoproteus neutrophilus)

Class: Carbohydrate degradation

Sub-pathway: pyruvate from D-glyceraldehyde 3-phosphate
Step 1 of 5: Glyceraldehyde-3-phosphate dehydrogenase, gene gap (Tneu_0730), UniProt B1YD06, EC 1.2.1.59
  D-glyceraldehyde 3-phosphate + phosphate + NADP(+) = (2R)-3-phospho-glyceroyl phosphate + NADPH + H(+) [RHEA:10296]
  D-glyceraldehyde 3-phosphate + phosphate + NAD(+) = (2R)-3-phospho-glyceroyl phosphate + NADH + H(+) [RHEA:10300]
  Location: Cytoplasm
  Evidence for the pathway: by sequence model
Step 3 of 5: 2,3-bisphosphoglycerate-independent phosphoglycerate mutase, gene apgM (Tneu_1474), UniProt B1Y9H0, EC 5.4.2.12
  (2R)-2-phosphoglycerate = (2R)-3-phosphoglycerate [RHEA:15901]
  Function: Catalyzes the interconversion of 2-phosphoglycerate and 3-phosphoglycerate.
  Evidence for the pathway: by sequence model
